A mathematical model

Component T
  T = c * delta / (k * p)
Component I
  values: I = 0.1 per ml
  d(I)/dtime = k_ * T * E4 - delta * I
  I_0 = c / p * VI_0
Component VI
  values: VI = 200000 per ml, VI_0 = 200000 per ml
  d(VI)/dtime = (1 - h) * p * I - c * VI
Component VNI
  values: VNI = 0 per ml
  d(VNI)/dtime = h * p * I - c * VNI
Component virus_total
  V = VI + VNI
Component E1
  values: E1 = 0 per ml
  d(E1)/dtime = (VI - E1) / b_
Component E2
  values: E2 = 0 per ml
  d(E2)/dtime = (E1 - E2) / b_
Component E3
  values: E3 = 0 per ml
  d(E3)/dtime = (E2 - E3) / b_
Component E4
  values: E4 = 0 per ml
  d(E4)/dtime = (E3 - E4) / b_
Component Heavyside_function
  values: tau_p = 0 day
  h = {0 if time < tau_p; otherwise 1}
Component kinetic_parameters
  values: c = 3 first order rate constant, delta = 0.5 first order rate constant, p = 774 first order rate constant, k = 2.4e-05 ml per day, b = 0.25 day, m = 0.01 first order rate constant, n = 4
  b_ = b / (1 + m * b)
  k_ = k / (1 + m * b)^n

This is Influence of Delayed Viral Production on Viral Dynamics in HIV-1 Infected Patients (CellML model, repository ModelEngineering/ExplorerSB).

Publication: PMID 9780612

This CellML model runs in both OpenCell and COR however we are uncertain as to whether or not the CellML model replicates the original model from the published paper as there are no validation figures to compare it against. The CellML model is based on equatiosn 10a to 10e. Parameter values for the variables k and p are not stated in the paper so in the CellML model these were taken from a previously published model by the same author (Perelson et al. 1996). The units have been checked and they are consistent. Note that while the model does run in COR, since the unit of time is days the model is not ideally suited for running in COR.
ABSTRACT: We present and analyze a model for the interaction of human immunodeficiency virus type 1 (HIV-1) with target cells that includes a time delay between initial infection and the formation of productively infected cells. Assuming that the variation among cells with respect to this 'intracellular' delay can be approximated by a gamma distribution, a high flexible distribution that can mimic a variety of biologically plausible delays, we provide analytical solutions for the expected decline in plasma virus concentration after the initiation of antiretroviral therapy with one or more protease inhibitors. We then use the model to investigate whether the parameters that characterize viral dynamics can be identified from biological data. Using non-linear least-squares regression to fit the model to simulated data in which the delays conform to a gamma distribution, we show that good estimates for free viral clearance rates, infected cell death rates, and parameters characterizing the gamma distribution can be obtained. For simulated data sets in which the delays were generated using other biologically plausible distributions, reasonably good estimates for viral clearance rates, infected cell death rates, and mean delay times can be obtained using the gamma-delay model. For simulated data sets that include added simulated noise, viral clearance rate estimates are not as reliable. If the mean intracellular delay is known, however, we show that reasonable estimates for the viral clearance rate can be obtained by taking the harmonic mean of viral clearance rate estimates from a group of patients. These results demonstrate that it is possible to incorporate distributed intracellular delays into existing models for HIV dynamics and to use these refined models to estimate the half-life of free virus from data on the decline in HIV-1 RNA following treatment.
The original paper reference is cited below:
Influence of Delayed Viral Production on Viral Dynamics in HIV-1 Infected Patients, John E. Mittler, Bernhard Sulzer, Avidan U. Neumann, and Alan S. Perelson, 1998, Mathematical Biosciences , 152, 143-163. PubMed ID: 9780612